Curated chemical-gene interactions, Comparative Toxicogenomics Database
Organism: organism not stated

Interactions in context:
- CYP2C9 protein results in increased oxidation of the compound (PMID 25170804)
- [CYP2C9 protein results in increased oxidation of the compound] which results in increased chemical synthesis of sulfamethoxazole hydroxylamine (PMID 25170804)

Compound: Sulfamethoxazole (MeSH D013420)
